Protocatechuate branch of beta-ketoadipate pathway (SEED subsystem)

A scenario is the conversion of a defined substrate into a defined product. Each reaction list is pooled over the scenarios named above it and their alternative paths, so a single conversion may use only some of its reactions.

Scenarios: OxoadipylCoA to AcetylCoA and SuccinylCoA; Protocatechuate to OxoadipylCoA
  Acetyl-CoA + Succinyl-CoA <=> CoA + 3-Oxoadipyl-CoA (EC 2.3.1.-, 2.3.1.16, 2.3.1.174)
  Succinyl-CoA + 3-Oxoadipate <=> Succinate + 3-Oxoadipyl-CoA (EC 2.8.3.6)
  O2 + Protocatechuate => 2 H+ + 3-Carboxy-cis,cis-muconate (EC 1.13.11.3)
  4-Carboxymuconolactone <=> H+ + 3-Carboxy-cis,cis-muconate (EC 5.5.1.2)
  4-Carboxymuconolactone => CO2 + 3-oxoadipate-enol-lactone (EC 4.1.1.44)
  H2O + 3-oxoadipate-enol-lactone <=> 3-Oxoadipate (EC 3.1.1.24)